Protein: HCN4 (hyperpolarization activated cyclic nucleotide gated potassium channel 4)
Species: Homo sapiens
Database: PhosphoSitePlus regulatory sites
Protein type: Channel, cation; Membrane protein, integral; Membrane protein, multi-pass
UniProt: Q9Y3Q4

Modified sites with a known effect (1):
- Y531 phosphorylation: RRQYQEKyKQVEQYM | function: activity, induced | PMID 17977941
